an N(4)-{alpha-Neu5Ac-(2->3)-beta-D-Gal-(1->4)-beta-D-GlcNAc-(1->2)-alpha-D-Man-(1->3)-[beta-D-GlcNAc-(1->4)]-[beta-D-GlcNAc-(1->2)-alpha-D-Man-(1->6)]-beta-D-Man-(1->4)-beta-D-GlcNAc-(1->4)-beta-D-GlcNAc}-L-asparaginyl-[protein] + UDP-alpha-D-galactose = an N(4)-{alpha-Neu5Ac-(2->3)-beta-D-Gal-(1->4)-beta-D-GlcNAc-(1->2)-alpha-D-Man-(1->3)-[beta-D-GlcNAc-(1->4)]-[beta-D-Gal-(1->4)-beta-D-GlcNAc-(1->2)-alpha-D-Man-(1->6)]-beta-D-Man-(1->4)-beta-D-GlcNAc-(1->4)-beta-D-GlcNAc}-L-asparaginyl-[protein] + UDP + H(+)
Rhea reaction RHEA:85223

Participants:
- an N(4)-{alpha-Neu5Ac-(2->3)-beta-D-Gal-(1->4)-beta-D-GlcNAc-(1->2)-alpha-D-Man-(1->3)-[beta-D-GlcNAc-(1->4)]-[beta-D-GlcNAc-(1->2)-alpha-D-Man-(1->6)]-beta-D-Man-(1->4)-beta-D-GlcNAc-(1->4)-beta-D-GlcNAc}-L-asparaginyl-[protein]: GENERIC:20528; reactive part an N(4)-{alpha-Neu5Ac-(2->3)-beta-D-Gal-(1->4)-beta-D-GlcNAc-(1->2)-alpha-D-Man-(1->3)-[beta-D-GlcNAc-(1->4)]-[beta-D-GlcNAc-(1->2)-alpha-D-Man-(1->6)]-beta-D-Man-(1->4)-beta-D-GlcNAc-(1->4)-beta-D-GlcNAc}-L-Asn residue (CHEBI:234251)
- UDP-alpha-D-galactose [UDP-α-D-galactose(2−)]: CHEBI:66914; formula C15H22N2O17P2, charge -2; SMILES O=c1ccn([C@@H]2O[C@H](COP(=O)([O-])OP(=O)([O-])O[C@H]3O[C@H](CO)[C@H](O)[C@H](O)[C@H]3O)[C@@H](O)[C@H]2O)c(=O)[nH]1
- an N(4)-{alpha-Neu5Ac-(2->3)-beta-D-Gal-(1->4)-beta-D-GlcNAc-(1->2)-alpha-D-Man-(1->3)-[beta-D-GlcNAc-(1->4)]-[beta-D-Gal-(1->4)-beta-D-GlcNAc-(1->2)-alpha-D-Man-(1->6)]-beta-D-Man-(1->4)-beta-D-GlcNAc-(1->4)-beta-D-GlcNAc}-L-asparaginyl-[protein]: GENERIC:20527; reactive part an N(4)-{alpha-Neu5Ac-(2->3)-beta-D-Gal-(1->4)-beta-D-GlcNAc-(1->2)-alpha-D-Man-(1->3)-[beta-D-GlcNAc-(1->4)]-[beta-D-Gal-(1->4)-beta-D-GlcNAc-(1->2)-alpha-D-Man-(1->6)]-beta-D-Man-(1->4)-beta-D-GlcNAc-(1->4)-beta-D-GlcNAc}-L-Asn residue (CHEBI:234250)
- UDP [UDP(3−)]: CHEBI:58223; formula C9H11N2O12P2, charge -3; SMILES O=c1ccn([C@@H]2O[C@H](COP(=O)([O-])OP(=O)([O-])[O-])[C@@H](O)[C@H]2O)c(=O)[nH]1
- H(+) [hydron]: CHEBI:15378; formula H, charge 1; SMILES [H+]
Reaction SMILES (left to right): *N[C@@H](CC(=O)N[C@@H]1O[C@H](CO)[C@@H](O[C@@H]2O[C@H](CO)[C@@H](O[C@@H]3O[C@H](CO[C@H]4O[C@H](CO)[C@@H](O)[C@H](O)[C@@H]4O[C@@H]4O[C@H](CO)[C@@H](O)[C@H](O)[C@H]4NC(C)=O)[C@@H](O[C@@H]4O[C@H](CO)[C@@H](O)[C@H](O)[C@H]4NC(C)=O)[C@H](O[C@H]4O[C@H](CO)[C@@H](O)[C@H](O)[C@@H]4O[C@@H]4O[C@H](CO)[C@@H](O[C@@H]5O[C@H](CO)[C@H](O)[C@H](O[C@]6(C(=O)[O-])C[C@H](O)[C@@H](NC(C)=O)[C@]([H])([C@H](O)[C@H](O)CO)O6)[C@H]5O)[C@H](O)[C@H]4NC(C)=O)[C@@H]3O)[C@H](O)[C@H]2NC(C)=O)[C@H](O)[C@H]1NC(C)=O)C(*)=O.O=C1C=CN([C@@H]2O[C@H](COP(=O)([O-])OP(=O)([O-])O[C@H]3O[C@H](CO)[C@H](O)[C@H](O)[C@H]3O)[C@@H](O)[C@H]2O)C(=O)N1>>*N[C@@H](CC(=O)N[C@@H]1O[C@H](CO)[C@@H](O[C@@H]2O[C@H](CO)[C@@H](O[C@@H]3O[C@H](CO[C@H]4O[C@H](CO)[C@@H](O)[C@H](O)[C@@H]4O[C@@H]4O[C@H](CO)[C@@H](O[C@@H]5O[C@H](CO)[C@H](O)[C@H](O)[C@H]5O)[C@H](O)[C@H]4NC(C)=O)[C@@H](O[C@@H]4O[C@H](CO)[C@@H](O)[C@H](O)[C@H]4NC(C)=O)[C@H](O[C@H]4O[C@H](CO)[C@@H](O)[C@H](O)[C@@H]4O[C@@H]4O[C@H](CO)[C@@H](O[C@@H]5O[C@H](CO)[C@H](O)[C@H](O[C@]6(C(=O)[O-])C[C@H](O)[C@@H](NC(C)=O)[C@]([H])([C@H](O)[C@H](O)CO)O6)[C@H]5O)[C@H](O)[C@H]4NC(C)=O)[C@@H]3O)[C@H](O)[C@H]2NC(C)=O)[C@H](O)[C@H]1NC(C)=O)C(*)=O.O=C1C=CN([C@@H]2O[C@H](COP(=O)([O-])OP(=O)([O-])[O-])[C@@H](O)[C@H]2O)C(=O)N1.[H+]
Status: approved, chemically balanced.

Enzymes curated in Swiss-Prot (4 proteins, 4 organisms):
- Bos taurus (Bovine): B4GALT1, Beta-1,4-galactosyltransferase 1 (P08037; physiological direction left-to-right; experimental; PMID:35872821)
- Homo sapiens (Human): B4GALT1, Beta-1,4-galactosyltransferase 1 (P15291; physiological direction left-to-right; by similarity)
- Mus musculus (Mouse): B4galt1, Beta-1,4-galactosyltransferase 1 (P15535; physiological direction left-to-right; by similarity)
- Rattus norvegicus (Rat): B4galt1, Beta-1,4-galactosyltransferase 1 (P80225; physiological direction left-to-right; by similarity)

Literature: PMID:35872821
